Glyoxylate cycle in Rhodopseudomonas palustris (strain BisB5)

Class: Carbohydrate metabolism

Sub-pathway: (S)-malate from isocitrate
Step 2 of 2: Malate synthase G, gene glcB (RPD_1375), UniProt Q13BC6, EC 2.3.3.9
  glyoxylate + acetyl-CoA + H2O = (S)-malate + CoA + H(+) [RHEA:18181]
  Cofactors: Mg(2+)
  Location: Cytoplasm
  Function: Involved in the glycolate utilization. Catalyzes the condensation and subsequent hydrolysis of acetyl-coenzyme A (acetyl-CoA) and glyoxylate to form malate and CoA.
  Evidence for the pathway: by sequence model
